Pathway figure: Osmosensing signal transduction pathway in yeast
Paper: Phosphorelay-Regulated Degradation of the Yeast Ssk1p Response Regulator by the Ubiquitin-Proteasome System. Naoto Sato, et al. Mol Cell Biol. 2003 Sep;23(18):6662-6671. PMC193698, F1
Text mining of the figure suggests these Homo sapiens genes: MAP2K3, MAPK12, MAP2K5, MAP2K7, MAP2K6, MAPK11, MAPK8, MAPK13, MAPK3, MAPK1, MAPK9, MAP2K4, MAPK14, MAPK10

Caption: The osmosensing signal transduction pathway in yeast. Hyperosmotic stress inhibits the phosphorelay system initiated from the Sln1p membrane-associated histidine kinase, which functions as a homodimer, to cause reduced levels of phosphorylation of Ypd1p and the response regulator Ssk1p. Unphosphorylated Ssk1p activates the Ssk2p MAPKKK, which in turn activates the downstream HOG MAPK cascade. Skn7p is another response regulator phosphorylated by the phosphorelay system, which is a transcriptional factor. Another sensor system that is dependent on the membrane anchor Sho1p also functions, in which Pbs2p is activated by Ste11p (, , , ). Msb2p is also implicated in osmosensing (not shown) (). MAPKK, MAPK kinase.
